Arginine and Ornithine Degradation in Methanococcus maripaludis
Subsystem of Richards2016 - Genome-scale metabolic reconstruction of Methanococcus maripaludis (iMR539) (BioModels BIOMD0000001099), a genome-scale metabolic model of Methanococcus maripaludis. It holds 4 reactions and 2 genes.

1. L-Ornithine carboxy-lyase, EC 4.1.1.17
   H+ + Ornithine → CO2 + Putrescine  (cytosol)

2. L-Ornithine ammonia-lyase(cyclizing), EC 4.3.1.12
   Ornithine → H+ + NH3 + L-Proline  (cytosol)

3. Arginine carboxy-lyase, EC 4.1.1.19
   H+ + L-Arginine → CO2 + Agmatine  (cytosol)
   Genes: MMP1582

4. Agmatine amidinohydrolase, EC 3.5.3.11
   H2O + Agmatine → Putrescine + Urea  (cytosol)
   Genes: MMP1585